transient receptor potential cation channel subfamily V member 2
KEGG ortholog K04971
Symbol: TRPV2

## Pathways
  NOD-like receptor signaling pathway (map04621)
  Inflammatory mediator regulation of TRP channels (map04750)

## Functional classification
  KEGG Orthology (KO) > Brite Hierarchies > Protein families: signaling and cellular processes > Ion channels
  Ion channels > Voltage-gated cation channels > Transient receptor potential channel (TRP)

## Genes in model organisms
  Homo sapiens (human): TRPV2
  Mus musculus (house mouse): Trpv2
  Rattus norvegicus (rat): Trpv2

## Cross-references
  GO: 0005262
  TC: 1.A.4.2.4 1.A.4.2.8

## References
  Kanzaki M et al. Translocation of a calcium-permeable cation channel induced by insulin-like growth factor-I. Nat Cell Biol 1:165-70 (1999) doi:10.1038/11086
